EC 2.1.1.270: (+)-6a-hydroxymaackiain 3-O-methyltransferase (BRENDA)
Reaction: S-adenosyl-L-methionine + (+)-6a-hydroxymaackiain = S-adenosyl-L-homocysteine + (+)-pisatin
Class: Transferases > Transferring one-carbon groups > Methyltransferases
Synonyms: 6a-HMK methyltransferase, 6a-hydroxymaackiain methyltransferase, HI4'OMT/HM3OMT, HMM1, HMM2, IOMT8, S-adenosyl-L-methionine: 2-hydroxyisoflavanone 4'-O-methyltransferase
KEGG pathways: Biosynthesis of secondary metabolites; Isoflavonoid biosynthesis
MetaCyc pathways: (+)-pisatin biosynthesis; superpathway of pterocarpan biosynthesis (via formononetin)

Protein:
- Pisum sativum [Akashi 2006, Kaimoyo 2008]
- HI4'OMT (Q29U70); Medicago truncatula [Liu 2006]
- HMM1 (O24305); Pisum sativum, Pisum sativum P665, Pisum sativum UWA H2012-81 [Fondevilla 2011, Tran 2018]
- IOMT8 (O24529); Medicago sativa [He 1998]

Natural substrates and products:
- in vivo reaction is 4'-O-methylation of isoflavones, in vitro reaction is 7-O-methylation; Medicago sativa [He 1998]
- S-adenosyl-L-methionine + (+)-6a-hydroxymaackiain -> S-adenosyl-L-homocysteine + (+)-pisatin; Medicago truncatula, Pisum sativum, Pisum sativum UWA H2012-81 [Liu 2006, Tran 2018]
- S-adenosyl-L-methionine + (+)-6a-hydroxymaackiain -> S-adenosyl-L-homocysteine + (+)-pisatin (HMM2 is involved primarily in the biosynthesis of (+)-pisatin); Pisum sativum [Akashi 2006, Kaimoyo 2008]

Substrates and products:
- in Pisum sativum, there are two highly similar hydroxymaackiain 3-O-methyltransferases HMM, with HMM1 prefering 2,7,4'-trihydroxyisoflavanone as a substrate and HMM2 being the specific O-methyltransferase that methylates (+)-6a-hydroxymaackiain; Pisum sativum [Kaimoyo 2008]
- S-adenosyl-L-methionine + (+)-6a-hydroxymaackiain -> S-adenosyl-L-homocysteine + (+)-pisatin (HMM2 shows efficiencies (relative Vmax/Km) for the 3-O-methylation of (+)-6a-hydroxymaackiain 67 times higher than for the 4'-O-methylation of 2,7,4'-trihydroxyisoflavanone); Pisum sativum [Akashi 2006]
- S-adenosyl-L-methionine + (+)-6a-hydroxymaackiain -> S-adenosyl-L-homocysteine + (+)-pisatin (at 49% of the activity with daidzein, the enzyme also catalyzes the reaction of EC 2.1.1.150); Medicago sativa [He 1998]
- S-adenosyl-L-methionine + (+)-6a-hydroxymaackiain -> S-adenosyl-L-homocysteine + (+)-pisatin (isoform HMM1 shows efficiencies for the methylation of 2,7,4'-trihydroxyisoflavanone 4times higher than for the methylation of (+)-6a-hydroxymaackiain, substrate of 6a-hydroxymaackiain-3-O-methyltransferase. Isoform HMM2 has a higher Vmax and lower Km on (+)-6a-hydroxymaackiain, and has a 67fold higher efficiency for the methylation of (+)-6a-hydroxymaackiain than that for 2,7,4'-trihydroxyisoflavanone); Pisum sativum [Akashi 2006]
- S-adenosyl-L-methionine + (+)-6a-hydroxymaackiain -> S-adenosyl-L-homocysteine + (+)-pisatin (isoform HMM2, 6a-hydroxymaackiain is the preferred substrate); Pisum sativum [Kaimoyo 2008]
- S-adenosyl-L-methionine + (+)-6a-hydroxymaackiain -> S-adenosyl-L-homocysteine + (+)-pisatin (the bifunctional enzyme also catalyzes the 4'-O-methylation of 2,7,4'-trihydroxyisoflavanonewith slightly higher catalytic efficiency); Medicago truncatula [Liu 2006]
- S-adenosyl-L-methionine + (+)-maackiain -> S-adenosyl-L-homocysteine + ? (at 1.7% of the activity with daidzein, the enzyme also catalyzes the reaction of EC 2.1.1.150); Medicago sativa [He 1998]

Cofactors:
- S-adenosyl-L-methionine; Pisum sativum [Tran 2018]

KM:
- 0.0005 mM for (+)-6a-hydroxymaackiain (isoform HMM2, 30°C); Pisum sativum [Akashi 2006]
- 0.0005 mM for (+)-6a-hydroxymaackiain (pH 7.5, 30°C); Pisum sativum [Akashi 2006]
- 0.006 mM for (+)-6a-hydroxymaackiain (isoform HMM1, 30°C); Pisum sativum [Akashi 2006]
- 0.062 mM for (+)-6a-hydroxymaackiain (pH 8.0, 30°C); Medicago truncatula [Liu 2006]

kcat/KM:
- 197 mM-1 s-1 for (+)-6a-hydroxymaackiain (pH 8.0, 30°C); Medicago truncatula [Liu 2006]

Function:
- metabolism (the differential expression of 13 defence-related genes during Phoma koolunga infection of stems and leaves of susceptible versus resistant field pea (Pisum sativum) determined by quantitative RT-PCR shows that expression, in terms of relative mRNA level ratios, of genes encoding ferredoxin NADP oxidoreductase, 6a-hydroxymaackiain methyltransferase (hmm6), chalcone synthase (PSCHS3) and ascorbate peroxidase in leaves and stems vary during 6-72 hours post-inoculation (hpi) and reflecting host resistance levels in leaves versus stems. In comparison to the susceptible genotype, at 24, 48 and 72 hpi, two genes, hmm6 (122, 207 and 32fold, respectively) and PSCHS3 are strongly upregulated in leaves of the resistant genotype, highlighting that resistance against Phoma koolunga in field pea is governed by the early synthesis of pisatin, overview); Pisum sativum [Tran 2018]
- physiological function (hairy roots containing RNAi constructs of HMM are deficient in (+)-pisatin biosynthesis, and accumulate 2,7,4'-trihydroxyisoflavanone, daidzein, isoformononetin, and liquiritigenin. Accumulation of compounds is consistent with the blockage of the synthesis of (+)-pisatin at the HI4'OMT catalyzed step resulting in the accumulation of liquiritigenin and 2,7,4'-trihydroxyisoflavanone and the diversion of the pathway to produce daidzein and isoformononetin); Pisum sativum [Kaimoyo 2008]
- physiological function (resistance against Phoma koolunga in field pea is governed by the early synthesis of pisatin involving the enzyme hydroxymaackiain methyltransferase); Pisum sativum [Tran 2018]

Expression:
- up-regulated (IOMT8 transcripts are rapidly induced following elicitation); Medicago sativa [He 1998]
- up-regulated (Pisum sativum ssp. syriacum P665 shows constitutively an increased expression of the defense related genes as 6a-hydroxymaackiain methyltransferase. the hmm6 gene, encoding a 6a-hydroxymaackiain methyltransferase, is constitutively around 2 times more expressed in P665 than in Messire. After inoculation with Mycosphaerella pinodes this gene is overexpressed in both genotypes but more strongly in Messire. As a result this gene shows a similar level of expression in both genotypes after inoculation); Pisum sativum [Fondevilla 2011]

Source tissue:
- leaf (high HMM6 enzyme expression level); Pisum sativum [Tran 2018]
- root; Pisum sativum [Kaimoyo 2008]
- seedling; Pisum sativum [Tran 2018]
- stem; Pisum sativum [Tran 2018]

Subunits:
- x * 41000, SDS-PAGE, recombinant enzyme; Medicago sativa [He 1998]

Molecular weight:
- 41000 Da (x * 41000, SDS-PAGE, recombinant enzyme); Medicago sativa [He 1998]

pH optimum:
- 8 (assay at); Medicago truncatula [Liu 2006]

Temperature optimum:
- 30 °C (assay at); Medicago truncatula [Liu 2006]

Crystal structure:
- crystallized from a polyethylene glycol precipitant containing 2.5 mM of the reaction product S-adenosyl-L-homocysteine, 2.5 A resolution; Medicago truncatula [Liu 2006]
- homology modeling of the active sites of both HMM1 and HMM2 with substrate (+)-6a-hydroxymaackiain; Pisum sativum [Akashi 2006]

Cloning:
- expression in Escherichia coli; Medicago sativa, Pisum sativum, Medicago truncatula [He 1998, Akashi 2006, Liu 2006]
- gene hmm6, genotyping, gene expression analysis by quantitative real-time RT-PCR; Pisum sativum [Tran 2018]

Names used:
- (+)-6a-hydroxymaackiain 3-O-methyltransferase 1 (UniProt); Pisum sativum [Tran 2018]
- 6a-HMK methyltransferase; Pisum sativum [Kaimoyo 2008]
- 6a-hydroxymaackiain methyltransferase; Pisum sativum [Fondevilla 2011, Tran 2018]
- HI4'OMT/HM3OMT (bifunctional enzyme); Medicago truncatula [Liu 2006]
- HMM1; Pisum sativum [Akashi 2006, Tran 2018]
- HMM2; Pisum sativum [Akashi 2006, Kaimoyo 2008]
- hmm6; Pisum sativum [Tran 2018]
- hydroxymaackiain methyltransferase; Pisum sativum [Tran 2018]
- IOMT8; Medicago sativa [He 1998]
- S-adenosyl-L-methionine: 2-hydroxyisoflavanone 4'-O-methyltransferase; Pisum sativum [Akashi 2006]

References:
[He 1998] He, X.Z.; Reddy, J.T.; Dixon, R.A. Stress responses in alfalfa (Medicago sativa L). XXII. cDNA cloning and characterization of an elicitor-inducible isoflavone 7-O-methyltransferase (1998), Plant Mol. Biol., 36, 43-54.
[Akashi 2006] Akashi, T.; VanEtten, H.D.; Sawada, Y.; Wasmann, C.C.; Uchiyama, H.; Ayabe, S. Catalytic specificity of pea O-methyltransferases suggests gene duplication for (+)-pisatin biosynthesis (2006), Phytochemistry, 67, 2525-2530.
[Kaimoyo 2008] Kaimoyo, E.; VanEtten, H. Inactivation of pea genes by RNAi supports the involvement of two similar O-methyltransferases in the biosynthesis of (+)-pisatin and of chiral intermediates with a configuration opposite that found in (+)-pisatin (2008), Phytochemistry, 69, 76-87.
[Fondevilla 2011] Fondevilla, S.; Küster, H.; Krajinski, F.; Cubero, J.I.; Rubiales, D. Identification of genes differentially expressed in a resistant reaction to Mycosphaerella pinodes in pea using microarray technology (2011), BMC Genomics, 12, 28.
[Liu 2006] Liu, C.J.; Deavours, B.E.; Richard, S.B.; Ferrer, J.L. Blount, J.W.; Huhman, D.; Dixon, R.A.; Noel, J.P.: Structural basis for dual functionality of isoflavonoid O-methyltransferases in the evolution of plant defense responses (2006), Plant Cell, 18, 3656-3669.
[Tran 2018] Tran, H.; You, M.; Barbetti, M. Expression of defence-related genes in stems and leaves of resistant and susceptible field pea (Pisum sativum) during infection by Phoma koolunga (2018), Plant Pathol., 67, 156-166 .